One subsystem of Recon 2, a genome-scale metabolic model of Homo sapiens, version 2.04: 869 reactions and 91 genes (part 2 of 5).

reaction | equation | compartment | EC | gene rule | PMID
fatty acid beta oxidation(C8-->C6)m | Water + Coenzyme A + Nicotinamide adenine dinucleotide + Flavin adenine dinucleotide oxidized + Octanoyl-CoA (n-C8:0CoA) → proton + Nicotinamide adenine dinucleotide - reduced + Acetyl-CoA + Flavin adenine dinucleotide reduced + Hexanoyl-CoA (n-C6:0CoA) | mitochondrion | - | ACADM and ECHS1 and HADH and ACAA2 | 20195903, 20490924
fatty acid beta oxidation(C6-->C4)m | Water + Coenzyme A + Nicotinamide adenine dinucleotide + Flavin adenine dinucleotide oxidized + Hexanoyl-CoA (n-C6:0CoA) → proton + Nicotinamide adenine dinucleotide - reduced + Acetyl-CoA + Flavin adenine dinucleotide reduced + Butanoyl-CoA | mitochondrion | - | ACADM and ECHS1 and HADH and ACAA2 | 20195903, 20490924
transport of Hexanoyl-CoA (n-C6:0CoA) from mitochondria into cytosol | Hexanoyl-CoA (n-C6:0CoA) [mitochondrion] → Hexanoyl-CoA (n-C6:0CoA) [cytosol] | several | - | DBI | 20511713, 11859412, 16908521, 8001684
production of hexanoylcarnitine | L-Carnitine + Hexanoyl-CoA (n-C6:0CoA) ⇌ Coenzyme A + hexanoyl carnitine | cytosol | - | CPT1A or CPT1B or CPT1C | 8214594, 8496747, 8491807
transport of hexanoyl carnitine into the extra cellular fluid | hexanoyl carnitine [cytosol] → hexanoyl carnitine [extracellular space] | several | - | - | -
fatty acid beta oxidation(C16:1-->C14:1)m | Water + Coenzyme A + Nicotinamide adenine dinucleotide + Flavin adenine dinucleotide oxidized + Hexadecenoyl-CoA (n-C16:1CoA) → proton + Nicotinamide adenine dinucleotide - reduced + Acetyl-CoA + Flavin adenine dinucleotide reduced + 7-tetradecenoylcoa | mitochondrion | - | ACADVL and HADHA and HADHB | 20195903, 20490924
fatty acid beta oxidation(C14:1-->C12:1)m | Water + Coenzyme A + Nicotinamide adenine dinucleotide + Flavin adenine dinucleotide oxidized + 7-tetradecenoylcoa → proton + Nicotinamide adenine dinucleotide - reduced + Acetyl-CoA + Flavin adenine dinucleotide reduced + 5-dodecenoylcoa | mitochondrion | - | ACADVL and HADHA and HADHB | 20195903, 20490924
fatty acid beta oxidation(C12:1-->C10:1)m | Water + Coenzyme A + Nicotinamide adenine dinucleotide + Flavin adenine dinucleotide oxidized + 5-dodecenoylcoa → proton + Nicotinamide adenine dinucleotide - reduced + Acetyl-CoA + Flavin adenine dinucleotide reduced + 3-decenoylcoa | mitochondrion | - | ACADM and ECHS1 and HADH and ACAA2 | 20195903, 20490924
isomerization(C10:1)m | 3-decenoylcoa → trans-Dec-2-enoyl-CoA | mitochondrion | - | ECI1 | -
(S)-Hydroxydecanoyl-CoA hydro-lyase Fatty acid elongation in mitochondria / Fatty acid metabolism EC:4.2.1.17 | (S)-Hydroxydecanoyl-CoA ⇌ Water + trans-Dec-2-enoyl-CoA | mitochondrion | 4.2.1.17 | HADHA and EHHADH and ECHS1 | 8012501, 8188243
trans-Dec-2-enoyl-CoA reductase Fatty acid elongation in mitochondria EC:1.3.1.38 | Nicotinamide adenine dinucleotide phosphate + Decanoyl-CoA (n-C10:0CoA) ⇌ proton + Nicotinamide adenine dinucleotide phosphate - reduced + trans-Dec-2-enoyl-CoA | mitochondrion | 1.3.1.38 | (PECR) or (MECR) | 12654921
fatty acid beta oxidation(C10:1-->C8)m | Water + Coenzyme A + Nicotinamide adenine dinucleotide + trans-Dec-2-enoyl-CoA → proton + Nicotinamide adenine dinucleotide - reduced + Acetyl-CoA + Octanoyl-CoA (n-C8:0CoA) | mitochondrion | - | ECHS1 and HADH and ACAA2 | 20195903, 20490924
fatty acid beta oxidation(C14:1-->C14:1OH)m | Water + Flavin adenine dinucleotide oxidized + 7-tetradecenoylcoa → Flavin adenine dinucleotide reduced + 3-hydroxy tetradecenoyl-7-coa | mitochondrion | - | ACADVL and HADHA | 21281499
transport of 3-hydroxytetradecenoyl coa from mitochondria into cytosol | 3-hydroxy tetradecenoyl-7-coa [mitochondrion] ⇌ 3-hydroxy tetradecenoyl-7-coa [cytosol] | several | - | DBI | 20511713, 11859412, 16908521, 8001684
production of 3-hydroxytetradecenoyl carnitine | L-Carnitine + 3-hydroxy tetradecenoyl-7-coa ⇌ Coenzyme A + 3-hydroxy tetradecenoyl-7-carnitine | cytosol | - | CPT1A or CPT1B or CPT1C | 21281499
excretion of C14:1-OH | 3-hydroxy tetradecenoyl-7-carnitine [cytosol] → 3-hydroxy tetradecenoyl-7-carnitine [extracellular space] | several | - | - | 21281499
production of 3-hydroxyhexadecenoylcoA | Water + Flavin adenine dinucleotide oxidized + Hexadecenoyl-CoA (n-C16:1CoA) → Flavin adenine dinucleotide reduced + 3-hydroxyhexadecenoylcoa | mitochondrion | - | ACADVL and HADHA | 9510849
transport of 3-hydroxyhexadecenoylcoa from mitochondria into the cytosol | 3-hydroxyhexadecenoylcoa [mitochondrion] ⇌ 3-hydroxyhexadecenoylcoa [cytosol] | several | - | DBI | 20511713, 11859412, 16908521, 8001684
production of 3-hydroxyhexadecenoylcarnitine | L-Carnitine + 3-hydroxyhexadecenoylcoa ⇌ Coenzyme A + 3-hydroxyhexadecenoylcarnitine | cytosol | - | CPT1A or CPT1B or CPT1C | -
transport of 3-hydroxyhexadecenoyl carnitine into extra cellular space | 3-hydroxyhexadecenoylcarnitine [cytosol] → 3-hydroxyhexadecenoylcarnitine [extracellular space] | several | - | - | -
carnitine transferase | L-Carnitine + arachidyl coenzyme A → Coenzyme A + arachidyl carnitine | cytosol | 2.3.1.21 | (CPT1B) or (CPT1A) or (CPT1B) or (CPT1B) or (CPT1B) or (CPT1C) | -
transport into the mitochondria (carnitine) | arachidyl carnitine [cytosol] → arachidyl carnitine [mitochondrion] | several | - | SLC25A20 | -
carnitine transferase | Coenzyme A + arachidyl carnitine → L-Carnitine + arachidyl coenzyme A | mitochondrion | - | CPT2 | -
Beta oxidation of long chain fatty acid | Water + Coenzyme A + Nicotinamide adenine dinucleotide + Flavin adenine dinucleotide oxidized + arachidyl coenzyme A → proton + Nicotinamide adenine dinucleotide - reduced + Acetyl-CoA + Flavin adenine dinucleotide reduced + Stearoyl-CoA (n-C18:0CoA) | mitochondrion | 4.2.1.74 | (ACADS) or (ACADM) | -
Beta oxidation of long chain fatty acid | Water + Coenzyme A + Nicotinamide adenine dinucleotide + Flavin adenine dinucleotide oxidized + Stearoyl-CoA (n-C18:0CoA) → proton + Nicotinamide adenine dinucleotide - reduced + Acetyl-CoA + Flavin adenine dinucleotide reduced + Palmitoyl-CoA (n-C16:0CoA) | mitochondrion | 1.3.99.3 | (ACADM) or (ACADM) or (ACADS) or (ACADS) | 2565344, 3035565
Beta oxidation of long chain fatty acid | 7 Water + 7 Coenzyme A + 7 Nicotinamide adenine dinucleotide + 7 Flavin adenine dinucleotide oxidized + Palmitoyl-CoA (n-C16:0CoA) → 7 proton + 7 Nicotinamide adenine dinucleotide - reduced + 8 Acetyl-CoA + 7 Flavin adenine dinucleotide reduced | mitochondrion | 1.3.99.3 | (ACADM) or (ACADS) | 2565344, 3035565
Beta oxidation of long chain fatty acid | 4 Water + 4 Coenzyme A + 4 Nicotinamide adenine dinucleotide + 4 Flavin adenine dinucleotide oxidized + Palmitoyl-CoA (n-C16:0CoA) → 4 proton + 4 Nicotinamide adenine dinucleotide - reduced + 4 Acetyl-CoA + 4 Flavin adenine dinucleotide reduced + Octanoyl-CoA (n-C8:0CoA) | mitochondrion | 4.2.1.74 | (ACADS) or (ACADM) | -
trans-Hexadec-2-enoyl-CoA reductase Fatty acid elongation in mitochondria EC:1.3.1.38 | Nicotinamide adenine dinucleotide phosphate + Palmitoyl-CoA (n-C16:0CoA) ⇌ proton + Nicotinamide adenine dinucleotide phosphate - reduced + trans-Hexadec-2-enoyl-CoA | mitochondrion | 1.3.1.38 | (PECR) or (MECR) | 12654921
Beta oxidation  fatty acid | 4 Water + 4 Coenzyme A + 4 Nicotinamide adenine dinucleotide + 3 Flavin adenine dinucleotide oxidized + trans-Hexadec-2-enoyl-CoA → 4 proton + 4 Nicotinamide adenine dinucleotide - reduced + 4 Acetyl-CoA + 3 Flavin adenine dinucleotide reduced + Octanoyl-CoA (n-C8:0CoA) | mitochondrion | 4.2.1.74 | (ACADM) or (ACADS) | -
Palmitoyl-CoA:oxygen 2-oxidoreductase Fatty acid metabolism EC:1.3.3.6 EC:1.3.99.3 | Palmitoyl-CoA (n-C16:0CoA) + ubiquinone-10 → trans-Hexadec-2-enoyl-CoA + Ubiquinol-10 | mitochondrion | 1.3.99.3 | ACADVL or ACOX3 or ACADL or ACADM or ACOX1 | 17603022, 1774065, 3597357, 6240978, 7876265
fatty acid beta oxidation(C16-->C14)m | Water + Coenzyme A + Nicotinamide adenine dinucleotide + Flavin adenine dinucleotide oxidized + Palmitoyl-CoA (n-C16:0CoA) → proton + Nicotinamide adenine dinucleotide - reduced + Acetyl-CoA + Flavin adenine dinucleotide reduced + Tetradecanoyl-CoA (n-C14:0CoA) | mitochondrion | - | ACADVL and HADHA and HADHB | 20195903, 20490924
Beta oxidation of long chain fatty acid | 6 Water + 6 Coenzyme A + 6 Nicotinamide adenine dinucleotide + 6 Flavin adenine dinucleotide oxidized + Tetradecanoyl-CoA (n-C14:0CoA) → 6 proton + 6 Nicotinamide adenine dinucleotide - reduced + 7 Acetyl-CoA + 6 Flavin adenine dinucleotide reduced | mitochondrion | 1.3.99.3 | (ACADS) or (ACADM) | 2565344
trans-Tetradec-2-enoyl-CoA reductase Fatty acid elongation in mitochondria EC:1.3.1.38 | Nicotinamide adenine dinucleotide phosphate + Tetradecanoyl-CoA (n-C14:0CoA) ⇌ proton + Nicotinamide adenine dinucleotide phosphate - reduced + trans-tetradec-2-enoyl-CoA(4-) | mitochondrion | 1.3.1.38 | (PECR) or (MECR) | 12654921
(S)-3-Hydroxytetradecanoyl-CoA hydro-lyase Fatty acid elongation in mitochondria / Fatty acid metabolism EC:4.2.1.17 | Water + trans-tetradec-2-enoyl-CoA(4-) → (S)-3-Hydroxytetradecanoyl-CoA | mitochondrion | 4.2.1.17 | HADHA and EHHADH and ECHS1 | 8012501, 8188243
(S)-3-Hydroxytetradecanoyl-CoA:NAD+ oxidoreductase Fatty acid elongation in mitochondria / Fatty acid metabolism EC:1.1.1.35 EC:1.1.1.211 | Nicotinamide adenine dinucleotide + (S)-3-Hydroxytetradecanoyl-CoA → proton + Nicotinamide adenine dinucleotide - reduced + 3-Oxotetradecanoyl-CoA | mitochondrion | 1.1.1.35 | HADHA and EHHADH and HADH | 10231530, 10329704, 1550553, 1651711, 7150615, 8188243, 8687463, 9553139
Lauroyl-CoA:acetyl-CoA C-acyltransferase Fatty acid elongation in mitochondria / Fatty acid metabolism EC:2.3.1.16 | Coenzyme A + 3-Oxotetradecanoyl-CoA → Acetyl-CoA + Dodecanoyl-CoA (n-C12:0CoA) | mitochondrion | 2.3.1.16 | HADHB and (ACAA2 or ACAA1) | 1121274, 1679347, 3194209, 6378901, 8241273
trans-Dodec-2-enoyl-CoA reductase Fatty acid elongation in mitochondria EC:1.3.1.38 | Nicotinamide adenine dinucleotide phosphate + Dodecanoyl-CoA (n-C12:0CoA) ⇌ proton + Nicotinamide adenine dinucleotide phosphate - reduced + trans-Dodec-2-enoyl-CoA | mitochondrion | 1.3.1.38 | (PECR) or (MECR) | 12654921
dodecenoyl-Coenzyme A delta isomerase | trans-Dodec-2-enoyl-CoA ⇌ cis-dodec-3-enoyl-CoA(4-) | mitochondrion | 5.3.3.8 | (ECI1) or (ECI2) | 15351645
(S)-3-Hydroxydodecanoyl-CoA hydro-lyase Fatty acid elongation in mitochondria / Fatty acid metabolism EC:4.2.1.17 | (S)-3-Hydroxydodecanoyl-CoA ⇌ Water + trans-Dodec-2-enoyl-CoA | mitochondrion | 4.2.1.17 | HADHA and EHHADH and ECHS1 | 8012501, 8188243
EC:1.3.3.6 | ubiquinone-10 + Dodecanoyl-CoA (n-C12:0CoA) → Ubiquinol-10 + trans-Dodec-2-enoyl-CoA | mitochondrion | 1.3.3.6 | ACOX3 or ACOX1 | 17603022, 1774065, 3597357, 6240978, 7876265
fatty acid beta oxidation(C12-->C10)m | Water + Coenzyme A + Nicotinamide adenine dinucleotide + Flavin adenine dinucleotide oxidized + Dodecanoyl-CoA (n-C12:0CoA) → proton + Nicotinamide adenine dinucleotide - reduced + Acetyl-CoA + Flavin adenine dinucleotide reduced + Decanoyl-CoA (n-C10:0CoA) | mitochondrion | - | ACADM and ECHS1 and HADH and ACAA2 | 20195903, 20490924
EC:1.3.3.6 | ubiquinone-10 + Decanoyl-CoA (n-C10:0CoA) → Ubiquinol-10 + trans-Dec-2-enoyl-CoA | mitochondrion | 1.3.3.6 | ACOX3 or ACOX1 | 17603022, 1774065, 3597357, 6240978, 7876265
fatty acid beta oxidation(C10-->OHC10)m | Water + Flavin adenine dinucleotide oxidized + Decanoyl-CoA (n-C10:0CoA) → Flavin adenine dinucleotide reduced + (S)-3-Hydroxydecanoyl-CoA | mitochondrion | - | ACADM and ECHS1 | 1730577, 1912723, 7318031
transport of (S)-3-Hydroxydecanoyl-CoA from mitochondria into the cytosol | (S)-3-Hydroxydecanoyl-CoA [mitochondrion] ⇌ (S)-3-Hydroxydecanoyl-CoA [cytosol] | several | - | DBI | 20511713, 11859412, 16908521, 8001684
production of 3-OHdecanoylcarnitinec | L-Carnitine + (S)-3-Hydroxydecanoyl-CoA ⇌ Coenzyme A + 3-hydroxydecanoylcarnitine | cytosol | - | CPT1A or CPT1B or CPT1C | -
transport of 3-hydroxydecanoyl carnitine into extra cellular space | 3-hydroxydecanoylcarnitine [cytosol] → 3-hydroxydecanoylcarnitine [extracellular space] | several | - | - | -
fatty acid beta oxidation(C10-->C8)m | Water + Coenzyme A + Nicotinamide adenine dinucleotide + Flavin adenine dinucleotide oxidized + Decanoyl-CoA (n-C10:0CoA) → proton + Nicotinamide adenine dinucleotide - reduced + Acetyl-CoA + Flavin adenine dinucleotide reduced + Octanoyl-CoA (n-C8:0CoA) | mitochondrion | - | ACADM and ECHS1 and HADH and ACAA2 | 20195903, 20490924
fatty acid beta oxidation(C12-->OHC12)m | Water + Flavin adenine dinucleotide oxidized + Dodecanoyl-CoA (n-C12:0CoA) → Flavin adenine dinucleotide reduced + (S)-3-Hydroxydodecanoyl-CoA | mitochondrion | - | ACADM and ECHS1 | 1730577
transport of (S)-3-Hydroxydodecanoyl-CoA from mitochondria into the cytosol | (S)-3-Hydroxydodecanoyl-CoA [mitochondrion] ⇌ (S)-3-Hydroxydodecanoyl-CoA [cytosol] | several | - | DBI | 20511713, 11859412, 16908521, 8001684
production of 3-OHdodecanoylcarnitinec | L-Carnitine + (S)-3-Hydroxydodecanoyl-CoA ⇌ Coenzyme A + 3-hydroxydodecanoylcarnitine | cytosol | - | CPT1A or CPT1B or CPT1C | -
transport of 3-hydroxydodecanoyl carnitine into extra cellular space | 3-hydroxydodecanoylcarnitine [cytosol] → 3-hydroxydodecanoylcarnitine [extracellular space] | several | - | - | -
EC:1.3.3.6 | ubiquinone-10 + Tetradecanoyl-CoA (n-C14:0CoA) → Ubiquinol-10 + trans-tetradec-2-enoyl-CoA(4-) | mitochondrion | 1.3.3.6 | ACOX3 or ACOX1 | 17603022, 1774065, 3597357, 6240978, 7876265
fatty acid beta oxidation(C14-->C12)m | Water + Coenzyme A + Nicotinamide adenine dinucleotide + Flavin adenine dinucleotide oxidized + Tetradecanoyl-CoA (n-C14:0CoA) → proton + Nicotinamide adenine dinucleotide - reduced + Acetyl-CoA + Flavin adenine dinucleotide reduced + Dodecanoyl-CoA (n-C12:0CoA) | mitochondrion | - | ACADVL and HADHA and HADHB | 20195903, 20490924
fatty acid beta oxidation(C14-->C14OH)m | Water + Flavin adenine dinucleotide oxidized + Tetradecanoyl-CoA (n-C14:0CoA) → Flavin adenine dinucleotide reduced + (S)-3-Hydroxytetradecanoyl-CoA | mitochondrion | - | ACADVL and HADHA | 11427448
transport of (S)-3-Hydroxytetradecanoyl-CoA from mitochondria into the cytosol | (S)-3-Hydroxytetradecanoyl-CoA [mitochondrion] ⇌ (S)-3-Hydroxytetradecanoyl-CoA [cytosol] | several | - | DBI | 20511713, 11859412, 16908521, 8001684
production of 3-hydroxytetradecanoylcarnitine | L-Carnitine + (S)-3-Hydroxytetradecanoyl-CoA ⇌ Coenzyme A + 3-hydroxy-tetradecanoyl carnitine | cytosol | - | CPT1A or CPT1B or CPT1C | -
transport of 3-hydroxy-tetradecanoyl carnitine into extra cellular space | 3-hydroxy-tetradecanoyl carnitine [cytosol] → 3-hydroxy-tetradecanoyl carnitine [extracellular space] | several | - | - | 20583174
fatty acid beta oxidation(C16-->C16OH)m | Water + Flavin adenine dinucleotide oxidized + Palmitoyl-CoA (n-C16:0CoA) → Flavin adenine dinucleotide reduced + 3-hydroxyhexadecanoylcoa | mitochondrion | - | ACADVL and HADHA | 9510849
transport of 3-hydroxyhexadecanoylcoa from mitochondria into the cytosol | 3-hydroxyhexadecanoylcoa [mitochondrion] ⇌ 3-hydroxyhexadecanoylcoa [cytosol] | several | - | DBI | 20511713, 11859412, 16908521, 8001684
production of 3-hydroxyhexadecanoylcarnitinec | L-Carnitine + 3-hydroxyhexadecanoylcoa ⇌ Coenzyme A + 3-hydroxyhexadecanoylcarnitine | cytosol | - | CPT1A or CPT1B or CPT1C | -
transport of 3-hydroxyhexadecanoyl carnitine into extra cellular space | 3-hydroxyhexadecanoylcarnitine [cytosol] → 3-hydroxyhexadecanoylcarnitine [extracellular space] | several | - | - | -
fatty acid beta oxidation(C18-->C18OH)m | Water + Flavin adenine dinucleotide oxidized + Stearoyl-CoA (n-C18:0CoA) → Flavin adenine dinucleotide reduced + (S)-3-Hydroxyoctadecanoyl-CoA | mitochondrion | - | ACADVL and HADHA | 11751554
transport of (S)-3-Hydroxyoctadecanoyl-CoA from mitochondria into the cytosol | (S)-3-Hydroxyoctadecanoyl-CoA [mitochondrion] ⇌ (S)-3-Hydroxyoctadecanoyl-CoA [cytosol] | several | - | DBI | 20511713, 11859412, 16908521, 8001684
production of 3-hydroxyoctadecanoylcarnitine | L-Carnitine + (S)-3-Hydroxyoctadecanoyl-CoA ⇌ Coenzyme A + 3-hydroxyoctadecanoyl carnitine | cytosol | - | CPT1A or CPT1B or CPT1C | 7977144
transport of 3-hydroxyoctadecanoyl carnitine into extra cellular space | 3-hydroxyoctadecanoyl carnitine [cytosol] → 3-hydroxyoctadecanoyl carnitine [extracellular space] | several | - | - | -
production of Palmitoylcarnitine | L-Carnitine + Palmitoyl-CoA (n-C16:0CoA) → Coenzyme A + L-palmitoylcarnitine | cytosol | 2.3.1.21 | (CPT1C) or (CPT1B) or (CPT1A) or (CPT1B) or (CPT1B) | 1988962
C160 transport into the mitochondria | L-palmitoylcarnitine [cytosol] → L-palmitoylcarnitine [mitochondrion] | several | - | SLC25A20 | 14598172
C160 transport into the mitochondria | Coenzyme A + L-palmitoylcarnitine → L-Carnitine + Palmitoyl-CoA (n-C16:0CoA) | mitochondrion | 2.3.1.21 | (CPT2) or (CPT1A) | 1528846, 1988962
production of palmitoleoylcarnitine | L-Carnitine + Hexadecenoyl-CoA (n-C16:1CoA) → Coenzyme A + Hexadecenoyl carnitine | cytosol | 2.3.1.21 | (CPT1B) or (CPT1B) or (CPT1B) or (CPT1C) or (CPT1A) or (CPT1B) | -
C161 transport into the mitochondria | Hexadecenoyl carnitine [cytosol] → Hexadecenoyl carnitine [mitochondrion] | several | - | SLC25A20 | -
transport of Hexadecenoyl-CoA into mitochondrial matrix | Coenzyme A + Hexadecenoyl carnitine → L-Carnitine + Hexadecenoyl-CoA (n-C16:1CoA) | mitochondrion | - | CPT2 | -
carnitine O-palmitoyltransferase | L-Carnitine + trans-Hexadec-2-enoyl-CoA → Coenzyme A + trans-Hexadec-2-enoyl carnitine | cytosol | 2.3.1.21 | (CPT1C) or (CPT1B) or (CPT1B) or (CPT1B) or (CPT1A) or (CPT1B) | -
C161 transport into the mitochondria | trans-Hexadec-2-enoyl carnitine [cytosol] → trans-Hexadec-2-enoyl carnitine [mitochondrion] | several | - | SLC25A20 | -
C161 transport into the mitochondria | Coenzyme A + trans-Hexadec-2-enoyl carnitine → L-Carnitine + trans-Hexadec-2-enoyl-CoA | mitochondrion | 2.3.1.21 | CPT2 | -
production of stearoylcarnitine | L-Carnitine + Stearoyl-CoA (n-C18:0CoA) → Coenzyme A + stearoylcarnitine | cytosol | 2.3.1.21 | (CPT1B) or (CPT1B) or (CPT1C) or (CPT1B) or (CPT1A) or (CPT1B) | 1988962
C180 transport into the mitochondria | stearoylcarnitine [cytosol] → stearoylcarnitine [mitochondrion] | several | - | SLC25A20 | 14598172
carnitine O-stearoyl transferase | Coenzyme A + stearoylcarnitine → L-Carnitine + Stearoyl-CoA (n-C18:0CoA) | mitochondrion | 2.3.1.21 | CPT2 | 1528846, 1988962
transport of Octadecenoyl-CoA into mitochondrial matrix | L-Carnitine + Octadecenoyl-CoA (n-C18:1CoA) → Coenzyme A + octadecenoyl carnitine | cytosol | 2.3.1.21 | (CPT1C) or (CPT1B) or (CPT1A) or (CPT1B) or (CPT1B) or (CPT1B) | 1988962
C181 transport into the mitochondria | octadecenoyl carnitine [cytosol] → octadecenoyl carnitine [mitochondrion] | several | - | SLC25A20 | 14598172
transport of Octadecenoyl-CoA into mitochondrial matrix | Coenzyme A + octadecenoyl carnitine → L-Carnitine + Octadecenoyl-CoA (n-C18:1CoA) | mitochondrion | - | CPT2 | 1528846, 1988962
Beta oxidation  fatty acid | 5 Water + 5 Coenzyme A + 5 Nicotinamide adenine dinucleotide + 4 Flavin adenine dinucleotide oxidized + Octadecenoyl-CoA (n-C18:1CoA) → 5 proton + 5 Nicotinamide adenine dinucleotide - reduced + 5 Acetyl-CoA + 4 Flavin adenine dinucleotide reduced + Octanoyl-CoA (n-C8:0CoA) | mitochondrion | 4.2.1.74 | (ACADM) or (ACADS) | -
long-chain-acyl-CoA dehydrogenase EC:1.3.99.13 | Flavin adenine dinucleotide oxidized + Octadecenoyl-CoA (n-C18:1CoA) → Flavin adenine dinucleotide reduced + trans,cis-octadeca-2,9-dienoyl-CoA | mitochondrion | 2.3.1.86 | ACADL | - Closed in the default model.
EC:4.2.1.17 | Water + trans,cis-octadeca-2,9-dienoyl-CoA → (S)-3-hydroxyoleyleoyl-CoA | mitochondrion | 2.3.1.86 | HADHA and EHHADH and ECHS1 | - Closed in the default model.
EC:1.1.1.35 | Nicotinamide adenine dinucleotide + (S)-3-hydroxyoleyleoyl-CoA → Nicotinamide adenine dinucleotide - reduced + 3-oxooleoyl-CoA | mitochondrion | 2.3.1.86 | (HSD17B10 or HADH) and EHHADH and HSD17B4 | - Closed in the default model.
EC:2.3.1.16 | Coenzyme A + 3-oxooleoyl-CoA → Acetyl-CoA + palmitoleyl-CoA(4-) | mitochondrion | 2.3.1.86 | HADHB and (ACAA2 or ACAA1) | - Closed in the default model.
RE2912 | Coenzyme A + ATP + Hexadecenoate (n-C16:1) ⇌ AMP + Diphosphate + palmitoleyl-CoA(4-) | mitochondrion | 6.2.1.3 | (ACSL4) or (ACSL3) or (ACSL1) or (ACSL5) or (ACSL6) | 10479480, 9784915
RE2913 | Flavin adenine dinucleotide oxidized + palmitoleyl-CoA(4-) ⇌ Flavin adenine dinucleotide reduced + trans,cis-hexadeca-2,9-dienoyl-CoA | mitochondrion | 1.3.99.3 | (ACADM) or (ACADL) or (ACADSB) or (ACOX1) | 1047780, 11135616, 8973539
RE2919 | Water + trans,cis-hexadeca-2,9-dienoyl-CoA ⇌ (S)-3-hydroxypalmitoleoyl-CoA | mitochondrion | 4.2.1.17 | (ECHS1) or (HADHA) or (EHHADH) or (HADHB) | 10407780, 7923814, 9568246, 9920399
RE2908 | Nicotinamide adenine dinucleotide + (S)-3-hydroxypalmitoleoyl-CoA ⇌ proton + Nicotinamide adenine dinucleotide - reduced + 3-oxopalmitoleoyl-CoA | mitochondrion | 1.1.1.35 | (HADHA) or (HSD17B4) or (EHHADH) or (HADH) or (HSD17B10) or (HADHB) | 11427448, 7923814, 8319713, 9920399
carnitine C20:4 transferase | L-Carnitine + arachidonoyl-CoA(4-) → Coenzyme A + C20:4 carnitine | cytosol | 2.3.1.21 | (CPT1A) or (CPT1B) or (CPT1B) or (CPT1B) or (CPT1B) or (CPT1C) | 1988962
arachidonic acid transport into the mitochondria | C20:4 carnitine [cytosol] → C20:4 carnitine [mitochondrion] | several | - | SLC25A20 | 14598172
arachidonic acid transport into the mitochondria | Coenzyme A + C20:4 carnitine → L-Carnitine + arachidonoyl-CoA(4-) | mitochondrion | - | CPT2 | 1528846, 1988962
carnitine C22:6 transferase | L-Carnitine + cervonyl coenzyme A → Coenzyme A + cervonyl carnitine | cytosol | 2.3.1.21 | (CPT1C) or (CPT1B) or (CPT1A) or (CPT1B) or (CPT1B) or (CPT1B) | 1988962
C226 transport into the mitochondria | cervonyl carnitine [cytosol] → cervonyl carnitine [mitochondrion] | several | - | - | 14598172
C226 transport into the mitochondria | Coenzyme A + cervonyl carnitine → L-Carnitine + cervonyl coenzyme A | mitochondrion | - | CPT2 | 11274214, 1528846, 1988962
Beta oxidation of long chain fatty acid | 10 Water + 10 Coenzyme A + 10 Nicotinamide adenine dinucleotide + 4 Flavin adenine dinucleotide oxidized + cervonyl coenzyme A → 10 proton + 10 Nicotinamide adenine dinucleotide - reduced + 11 Acetyl-CoA + 4 Flavin adenine dinucleotide reduced | mitochondrion | 1.3.99.3 | (ACADS) or (ACADM) | 2565344, 3035565
Beta oxidation of long chain fatty acid | Water + Coenzyme A + Nicotinamide adenine dinucleotide + cervonyl coenzyme A → proton + Nicotinamide adenine dinucleotide - reduced + Acetyl-CoA + timnodonyl coenzyme A | mitochondrion | 4.2.1.74 | (ACADS) or (ACADM) | 2565344, 3035565
Beta oxidation of fatty acid | Water + Coenzyme A + Nicotinamide adenine dinucleotide + timnodonyl coenzyme A → proton + Nicotinamide adenine dinucleotide - reduced + Acetyl-CoA + stearidonyl coenzyme A | mitochondrion | 4.2.1.74 | (ACADM) or (ACADS) | -
Beta oxidation of fatty acid | 5 Water + 5 Coenzyme A + 5 Nicotinamide adenine dinucleotide + Flavin adenine dinucleotide oxidized + stearidonyl coenzyme A → 5 proton + 5 Nicotinamide adenine dinucleotide - reduced + 5 Acetyl-CoA + Flavin adenine dinucleotide reduced + Octanoyl-CoA (n-C8:0CoA) | mitochondrion | 4.2.1.74 | (ACADM) or (ACADS) | -
fatty acid beta oxidation(C18:4-->C16:4)m | Water + Coenzyme A + Nicotinamide adenine dinucleotide + Flavin adenine dinucleotide oxidized + stearidonyl coenzyme A → proton + Nicotinamide adenine dinucleotide - reduced + Acetyl-CoA + Flavin adenine dinucleotide reduced + 4,7,10,13-hexadecatetraenoylcoa | mitochondrion | - | ACADVL and HADHA and HADHB | 20195903, 20490924
fatty acid beta oxidation(C16:4-->C16:5)m | Flavin adenine dinucleotide oxidized + 4,7,10,13-hexadecatetraenoylcoa → Flavin adenine dinucleotide reduced + 2,4,7,10,13-hexadecapentenoylcoa | mitochondrion | - | ACADVL | -
fatty acid beta oxidation (C16:5-->C16:4)m | proton + Nicotinamide adenine dinucleotide phosphate - reduced + 2,4,7,10,13-hexadecapentenoylcoa → Nicotinamide adenine dinucleotide phosphate + 3,7,10,13-hexadecatetraenoylcoa | mitochondrion | - | DECR1 | 7818482
isomerization(C16:4)m | 3,7,10,13-hexadecatetraenoylcoa → 2,7,10,13-hexadecatetraenoylcoa | mitochondrion | - | ECI1 | -
fatty acid beta oxidation(C16:4-->C14:3)m | Water + Coenzyme A + Nicotinamide adenine dinucleotide + 2,7,10,13-hexadecatetraenoylcoa → proton + Nicotinamide adenine dinucleotide - reduced + Acetyl-CoA + 5,8,11-tetradecatrienoylcoa | mitochondrion | - | HADHA and HADHB | 20195903, 20490924
fatty acid beta oxidation(C14:3-->C12:3)m | Water + Coenzyme A + Nicotinamide adenine dinucleotide + Flavin adenine dinucleotide oxidized + 5,8,11-tetradecatrienoylcoa → proton + Nicotinamide adenine dinucleotide - reduced + Acetyl-CoA + Flavin adenine dinucleotide reduced + 3,6,9-dodecatrienoylcoa | mitochondrion | - | ACADVL and HADHA and HADHB | 20195903, 20490924
isomerization(C12:3)m | 3,6,9-dodecatrienoylcoa → 2,6,9-dodecatrienoylcoa | mitochondrion | - | ECI1 | -
fatty acid beta oxidation(C12:3-->C10:2)m | Water + Coenzyme A + Nicotinamide adenine dinucleotide + 2,6,9-dodecatrienoylcoa → proton + Nicotinamide adenine dinucleotide - reduced + Acetyl-CoA + 4,7-decadienoylcoa | mitochondrion | - | ECHS1 and HADH and ACAA2 | 20195903, 20490924
fatty acid beta oxidation(C10:2-->C10:3)m | Flavin adenine dinucleotide oxidized + 4,7-decadienoylcoa → Flavin adenine dinucleotide reduced + 2,4,7-decatrienoylcoa | mitochondrion | - | ACADM | 15337167
fatty acid beta oxidation(C10:3-->C10:2)m | proton + Nicotinamide adenine dinucleotide phosphate - reduced + 2,4,7-decatrienoylcoa → Nicotinamide adenine dinucleotide phosphate + 3,7-decadienoylcoa | mitochondrion | - | DECR1 | 7818482
isomerization(C10:2)m | 3,7-decadienoylcoa → 2,7-decadienoylcoa | mitochondrion | - | ECI1 | -
fatty acid beta oxidation(C10:2-->C8:1)m | Water + Coenzyme A + Nicotinamide adenine dinucleotide + 2,7-decadienoylcoa → proton + Nicotinamide adenine dinucleotide - reduced + Acetyl-CoA + 5-octenoylcoa | mitochondrion | - | ECHS1 and HADH and ACAA2 | 20195903, 20490924
fatty acid beta oxidation(C8:1-->C6:1)m | Water + Coenzyme A + Nicotinamide adenine dinucleotide + Flavin adenine dinucleotide oxidized + 5-octenoylcoa → proton + Nicotinamide adenine dinucleotide - reduced + Acetyl-CoA + Flavin adenine dinucleotide reduced + 3-hexenoylcoa | mitochondrion | - | ACADM and ECHS1 and HADH and ACAA2 | 20195903, 20490924
isomerization(C6:1)m | 3-hexenoylcoa → trans-Hex-2-enoyl-CoA | mitochondrion | - | ECI1 | -
fatty acid beta oxidation(C6:1-->C4:0)m | Water + Coenzyme A + Nicotinamide adenine dinucleotide + trans-Hex-2-enoyl-CoA → proton + Nicotinamide adenine dinucleotide - reduced + Acetyl-CoA + Butanoyl-CoA | mitochondrion | - | ECHS1 and HADH and ACAA2 | 20195903, 20490924
fatty acid beta oxidation(C22:6-->C22:7)m | Flavin adenine dinucleotide oxidized + cervonyl coenzyme A → Flavin adenine dinucleotide reduced + 2,4,7,10,13,16,19-docosaheptenoylcoa | mitochondrion | - | ACADVL | -
fatty acid beta oxidation(C22:7-->C22:6)m | proton + Nicotinamide adenine dinucleotide phosphate - reduced + 2,4,7,10,13,16,19-docosaheptenoylcoa → Nicotinamide adenine dinucleotide phosphate + 3,7,10,13,16,19-docosahexenoylcoa | mitochondrion | - | DECR1 | 7818482
isomerization(C22:6)m | 3,7,10,13,16,19-docosahexenoylcoa → 2,7,10,13,16,19-docosahexenoylcoa | mitochondrion | - | ECI1 | -
fatty acid beta oxidation(C22:6-->C20:5)m | Water + Coenzyme A + Nicotinamide adenine dinucleotide + 2,7,10,13,16,19-docosahexenoylcoa → proton + Nicotinamide adenine dinucleotide - reduced + Acetyl-CoA + 5,8,11,14,17-eicosapentenoylcoa | mitochondrion | - | ACADVL and HADHA and HADHB | 20195903, 20490924
fatty acid beta oxidation(C20:5-->C18:5)m | Water + Coenzyme A + Nicotinamide adenine dinucleotide + Flavin adenine dinucleotide oxidized + 5,8,11,14,17-eicosapentenoylcoa → proton + Nicotinamide adenine dinucleotide - reduced + Acetyl-CoA + Flavin adenine dinucleotide reduced + 3,6,9,12,15-octadecapentenoylcoa | mitochondrion | - | ACADVL and HADHA and HADHB | 20195903, 20490924
isomerization(C18:5)m | 3,6,9,12,15-octadecapentenoylcoa → 2,6,9,12,15-octadecapentenoylcoa | mitochondrion | - | ECI1 | -
fatty acid beta oxidation(C18:5-->C16:4)m | Water + Coenzyme A + Nicotinamide adenine dinucleotide + 2,6,9,12,15-octadecapentenoylcoa → proton + Nicotinamide adenine dinucleotide - reduced + Acetyl-CoA + 4,7,10,13-hexadecatetraenoylcoa | mitochondrion | - | ACADVL and HADHA and HADHB | 20195903, 20490924
carnitine O-palmitoyltransferase | L-Carnitine + clupanodonyl CoA → Coenzyme A + clupanodonyl carnitine | cytosol | 2.3.1.21 | (CPT1B) or (CPT1B) or (CPT1B) or (CPT1C) or (CPT1A) or (CPT1B) | -
transport into the mitochondria (carnitine) | clupanodonyl carnitine [cytosol] → clupanodonyl carnitine [mitochondrion] | several | - | SLC25A20 | -
carnitine transferase | Coenzyme A + clupanodonyl carnitine → L-Carnitine + clupanodonyl CoA | mitochondrion | - | CPT2 | -
carnitine O-acetyltransferase | Acetyl-CoA + L-Carnitine ⇌ Coenzyme A + O-acetylcarnitine | cytosol | 2.3.1.7 | CRAT | 11257506, 7829107
carnitine O-palmitoyltransferase | L-Carnitine + docosa-4,7,10,13,16-pentaenoyl coenzyme A → Coenzyme A + docosa-4,7,10,13,16-pentaenoyl carnitine | cytosol | 2.3.1.21 | (CPT1B) or (CPT1B) or (CPT1B) or (CPT1C) or (CPT1A) or (CPT1B) | -
transport into the mitochondria (carnitine) | docosa-4,7,10,13,16-pentaenoyl carnitine [cytosol] → docosa-4,7,10,13,16-pentaenoyl carnitine [mitochondrion] | several | - | SLC25A20 | -
carnitine transferase | Coenzyme A + docosa-4,7,10,13,16-pentaenoyl carnitine → L-Carnitine + docosa-4,7,10,13,16-pentaenoyl coenzyme A | mitochondrion | - | CPT2 | -
Beta oxidation of fatty acid | 2 Water + 2 Coenzyme A + 2 Nicotinamide adenine dinucleotide + docosa-4,7,10,13,16-pentaenoyl coenzyme A → 2 proton + 2 Nicotinamide adenine dinucleotide - reduced + 2 Acetyl-CoA + gamma-linolenoyl-CoA(4-) | mitochondrion | 4.2.1.74 | (ACADM) or (ACADS) | -
Beta oxidation of fatty acid | 2 O2 + 5 Water + 5 Coenzyme A + 5 Nicotinamide adenine dinucleotide + gamma-linolenoyl-CoA(4-) → 5 proton + 5 Nicotinamide adenine dinucleotide - reduced + 5 Acetyl-CoA + 2 Hydrogen peroxide + Octanoyl-CoA (n-C8:0CoA) | mitochondrion | 4.2.1.74 | (ACADM) or (ACADS) | -
fatty acid beta oxidation(C18:3-->C16:3)gm | Water + Coenzyme A + Nicotinamide adenine dinucleotide + Flavin adenine dinucleotide oxidized + gamma-linolenoyl-CoA(4-) → proton + Nicotinamide adenine dinucleotide - reduced + Acetyl-CoA + Flavin adenine dinucleotide reduced + 4,7,10-hexadecatrienoylcoa | mitochondrion | - | ACADVL and HADHA and HADHB | 20195903, 20490924
fatty acid beta oxidation(C16:3-->C16:4)gm | Flavin adenine dinucleotide oxidized + 4,7,10-hexadecatrienoylcoa → Flavin adenine dinucleotide reduced + 2,4,7,10-hexadecatetraenoylcoa | mitochondrion | - | ACADVL | -
fatty acid beta oxidation(C16:4-->C16:3)gm | proton + Nicotinamide adenine dinucleotide phosphate - reduced + 2,4,7,10-hexadecatetraenoylcoa → Nicotinamide adenine dinucleotide phosphate + 3,7,10-hexadecatrienoylcoa | mitochondrion | - | DECR1 | 7818482
isomerization(C16:3)gm | 3,7,10-hexadecatrienoylcoa → 2,7,10-hexadecatrienoylcoa | mitochondrion | - | ECI1 | -
fatty acid beta oxidation(C16:3-->C14:2)gm | Water + Coenzyme A + Nicotinamide adenine dinucleotide + 2,7,10-hexadecatrienoylcoa → proton + Nicotinamide adenine dinucleotide - reduced + Acetyl-CoA + 5,8-tetradecadienoylcoa | mitochondrion | - | HADHA and HADHB | 20195903, 20490924
fatty acid beta oxidation(C14:2-->C12:2)m | Water + Coenzyme A + Nicotinamide adenine dinucleotide + Flavin adenine dinucleotide oxidized + 5,8-tetradecadienoylcoa → proton + Nicotinamide adenine dinucleotide - reduced + Acetyl-CoA + Flavin adenine dinucleotide reduced + 3,6-dodecadienoylcoa | mitochondrion | - | ACADVL and HADHA and HADHB | 20195903, 20490924
isomerization(C12:2)m | 3,6-dodecadienoylcoa → 2,6-dodecadienoylcoa | mitochondrion | - | ECI1 | -
fatty acid beta oxidation(C12:2-->C10:1)m | Water + Coenzyme A + Nicotinamide adenine dinucleotide + 2,6-dodecadienoylcoa → proton + Nicotinamide adenine dinucleotide - reduced + Acetyl-CoA + 4-decenoylcoa | mitochondrion | - | ECHS1 and HADH and ACAA2 | 20195903, 20490924
fatty acid beta oxidation(C10:1-->C10:2)m | Flavin adenine dinucleotide oxidized + 4-decenoylcoa → Flavin adenine dinucleotide reduced + 2,4-decadienoylcoa | mitochondrion | - | (ACOX1) or (ACADM) | 15337167
reduction(C10:2-->C10:1)m | proton + Nicotinamide adenine dinucleotide phosphate - reduced + 2,4-decadienoylcoa → Nicotinamide adenine dinucleotide phosphate + 3-decenoylcoa | mitochondrion | - | DECR1 | 7818482
Beta oxidation of long chain fatty acid | O2 + Water + Coenzyme A + Nicotinamide adenine dinucleotide + docosa-4,7,10,13,16-pentaenoyl coenzyme A → proton + Nicotinamide adenine dinucleotide - reduced + Acetyl-CoA + Hydrogen peroxide + timnodonyl coenzyme A | mitochondrion | 4.2.1.74 | (ACADS) or (ACADM) | -
fatty acid beta oxidation(C22:5-->C22:6)m | Flavin adenine dinucleotide oxidized + docosa-4,7,10,13,16-pentaenoyl coenzyme A → Flavin adenine dinucleotide reduced + 2,4,7,10,13,16-docosahexenoylcoa | mitochondrion | - | ACADVL | -
fatty acid beta oxidation(C22:6-->C22:5)m | proton + Nicotinamide adenine dinucleotide phosphate - reduced + 2,4,7,10,13,16-docosahexenoylcoa → Nicotinamide adenine dinucleotide phosphate + 3,7,10,13,16-docosapentenoylcoa | mitochondrion | - | DECR1 | 7818482
isomerization(C22:5)m | 3,7,10,13,16-docosapentenoylcoa → 2,7,10,13,16-docosapentenoylcoa | mitochondrion | - | ECI1 | -
fatty acid beta oxidation(C22:5-->C20:4)m | Water + Coenzyme A + Nicotinamide adenine dinucleotide + 2,7,10,13,16-docosapentenoylcoa → proton + Nicotinamide adenine dinucleotide - reduced + Acetyl-CoA + 5,8,11,14-eicosatetraenoylcoa | mitochondrion | - | HADHA and HADHB | 20195903, 20490924
fatty acid beta oxidation(C20:4-->C18:4)m | Water + Coenzyme A + Nicotinamide adenine dinucleotide + Flavin adenine dinucleotide oxidized + 5,8,11,14-eicosatetraenoylcoa → proton + Nicotinamide adenine dinucleotide - reduced + Acetyl-CoA + Flavin adenine dinucleotide reduced + 3,6,9,12-octadecatetraenoylcoa | mitochondrion | - | ACADVL and HADHA and HADHB | 20195903, 20490924
isomerization of (C18:4)m | 3,6,9,12-octadecatetraenoylcoa → 2,6,9,12-octadecatetraenoylcoa | mitochondrion | - | ECI1 | -
fatty acid beta oxidation (C18:4-->C16:3)m | Water + Coenzyme A + Nicotinamide adenine dinucleotide + 2,6,9,12-octadecatetraenoylcoa → proton + Nicotinamide adenine dinucleotide - reduced + Acetyl-CoA + 4,7,10-hexadecatrienoylcoa | mitochondrion | - | HADHA and HADHB | 20195903, 20490924
carnitine O-palmitoyltransferase | L-Carnitine + dihomo-gamma-linolenyl coenzyme A → Coenzyme A + dihomo-gamma-linolenyl carnitine | cytosol | 2.3.1.21 | (CPT1B) or (CPT1B) or (CPT1B) or (CPT1C) or (CPT1A) or (CPT1B) | -
transport into the mitochondria (carnitine) | dihomo-gamma-linolenyl carnitine [cytosol] → dihomo-gamma-linolenyl carnitine [mitochondrion] | several | - | SLC25A20 | -
carnitine transferase | Coenzyme A + dihomo-gamma-linolenyl carnitine → L-Carnitine + dihomo-gamma-linolenyl coenzyme A | mitochondrion | - | CPT2 | -
Beta oxidation of fatty acid | Water + Coenzyme A + Nicotinamide adenine dinucleotide + Flavin adenine dinucleotide oxidized + dihomo-gamma-linolenyl coenzyme A → proton + Nicotinamide adenine dinucleotide - reduced + Acetyl-CoA + Flavin adenine dinucleotide reduced + gamma-linolenoyl-CoA(4-) | mitochondrion | 4.2.1.74 | (ACADS) or (ACADM) | -
carnitine fatty-acyl transferase | L-Carnitine + 2,6 dimethylheptanoyl-CoA ⇌ Coenzyme A + 2,6 dimethylheptanoyl carnitine | cytosol | 2.3.1.21 | - | 9819701
2,6 dimethylheptanoyl crn transport | 2,6 dimethylheptanoyl carnitine [cytosol] ⇌ 2,6 dimethylheptanoyl carnitine [mitochondrion] | several | - | - | -
DMNONCOACRNCPT1 | L-Carnitine + 4,8 dimethylnonanoyl-CoA ⇌ Coenzyme A + 4,8-dimethylnonanoyl carnitine | cytosol | - | - | 9299016, 9819701
4,8 dimethylnonanoyl carnitine transport (mitochondria) | 4,8-dimethylnonanoyl carnitine [cytosol] ⇌ 4,8-dimethylnonanoyl carnitine [mitochondrion] | several | - | - | 9299016, 9819701
carnitine O-palmitoyltransferase | L-Carnitine + eicosatetranoyl coenzyme A → Coenzyme A + Eicosatetranoyl carnitine | cytosol | 2.3.1.21 | (CPT1B) or (CPT1B) or (CPT1B) or (CPT1C) or (CPT1A) or (CPT1B) | -
transport into the mitochondria (carnitine) | Eicosatetranoyl carnitine [cytosol] → Eicosatetranoyl carnitine [mitochondrion] | several | - | SLC25A20 | -
carnitine transferase | Coenzyme A + Eicosatetranoyl carnitine → L-Carnitine + eicosatetranoyl coenzyme A | mitochondrion | - | CPT2 | -
Beta oxidation  fatty acid | Water + Coenzyme A + Nicotinamide adenine dinucleotide + Flavin adenine dinucleotide oxidized + eicosatetranoyl coenzyme A → proton + Nicotinamide adenine dinucleotide - reduced + Acetyl-CoA + Flavin adenine dinucleotide reduced + stearidonyl coenzyme A | mitochondrion | 4.2.1.74 | (ACADS) or (ACADM) | -
carnitine O-palmitoyltransferase | L-Carnitine + trans-Octadec-2-enoyl-CoA → Coenzyme A + Elaidic carnitine | cytosol | 2.3.1.21 | (CPT1B) or (CPT1B) or (CPT1B) or (CPT1C) or (CPT1A) or (CPT1B) | -

Subsystem: Fatty acid oxidation